snx19a (ZFIN:ZDB-GENE-060526-204)
Organism: Danio rerio
Type: Gene Ontology causal activity model

Annotated activities:
- snx19a acts causally upstream of or within retina development in camera-type eye [PMID 30924555]
- snx19a acts causally upstream of or within glial cell development [PMID 30924555]